# GRF10 regulon (part 1 of 2)

Organism: Candida albicans SC5314
Source: YEASTRACT+
Targets: 3479 genes: 0 with DNA binding evidence, 3479 with expression evidence, 0 with both
Sign: positive means that the factor raises the gene's expression

RT-PCR - wt vs TF mutant (indirect evidence; PMID 28776040). Strain BWP17. Condition: Adenine limitation for 15 min in SC medium at 30.C. Genes positively regulated (13):
ADE1, ADE12, ADE13, ADE17, ADE2, ADE4, ADE5,7, ADE6, ADE8, C4_04720W_A, MIS11, NUP, SHM2

Microarray WT vs TF mutant (indirect evidence; PMID 28776040). Strain BWP17. Condition: SD growth with minimal supplements at 30.C (control). Genes negatively regulated (2):
ALS4, EBP1

RT-PCR - TF mutant vs TF complementation (indirect evidence; PMID 28776040). Strain BWP17. Condition: SCD medium at 30oC. Genes positively regulated (1):
MIS11

RT-PCR - TF mutant vs TF complementation (indirect evidence; PMID 28776040). Strain BWP17. Condition: Adenine limitation for 15 min in SC medium at 30.C. Genes positively regulated (1):
MIS11

Microarray analysis - WT vs TF Deletion (indirect evidence; PMID 28776040). Strain DAY185. Condition: Grown overnight in SD medium with minimal supplements. The cultures were grown until the mid-log phase (OD600 of ~0.5 to 1). Genes positively regulated (881):
AAH1, AAT1, ABZ1, ACH1, ADA2, ADE1, ADE13, ADE17, ADE2, ADE4, ADE5,7, ADE6, ADE8, VIP1, AIP2, ALD5, ALG11, ALG5, ALO1, ALR1, ANT1, AOX1, APN1, APT1, ARG5,6,
ARX1, ASC1, ATO2, AUR1, BMS1, BUD21, BUD31, C1_00100C_A, C1_00160C_A, C1_00190C_A, C1_00200C_A, C1_00270W_A, C1_00450C_A, C1_00510W_A, C1_00570C_A, C1_00660C_A, C1_00810W_A, C1_00880W_A, C1_01080W_A, C1_01150C_A, C1_01160C_A, C1_01250W_A, HOT1, C1_01530C_A, C1_01620C_A,
C1_01860W_A, C1_02090C_A, C1_02430C_A, C1_02490C_A, C1_03050W_A, C1_03180W_A, C1_03240W_A, C1_03370W_A, C1_03790C_A, C1_03830C_A, NUE2, C1_04370C_A, C1_04490W_A, C1_04620W_A, C1_04720W_A, C1_04990C_A, C1_05230W_A, C1_05270C_A, C1_05320C_A, C1_05480C_A, C1_05660C_A, RSC9, QCR10, C1_06190C_A, C1_06340W_A,
C1_06630W_A, C1_06760C_A, C1_06860W_A, C1_06890C_A, C1_06920C_A, C1_06980C_A, C1_07150W_A, C1_07260C_A, C1_07790C_A, C1_07860W_A, C1_07920W_A, C1_08110W_A, C1_08820C_A, C1_09040C_A, C1_09300C_A, C1_09320C_A, C1_09330W_A, C1_09350W_A, C1_09500W_A, C1_09770W_A, C1_09810W_A, C1_10250C_A, C1_10420C_A, C1_10880W_A, C1_10890C_A,
C1_10960W_A, C1_10970W_A, C1_11320C_A, C1_11370C_A, YSF3, C1_11860W_A, C1_11890W_A, C1_11950W_A, C1_12040W_A, C1_12070C_A, C1_12090C_A, C1_12280C_A, C1_12440W_A, C1_12680W_A, C1_12750C_A, C1_12760W_A, C1_12910W_A, C1_13010W_A, C1_13030C_A, C1_13330C_A, C1_13720W_A, C1_14050C_A, C1_14080W_A, C1_14270W_A, C1_14310W_A,
C1_14320C_A, C1_14330W_A, HMA1, C2_00280C_A, C2_00310W_A, C2_00790C_A, C2_00820W_A, C2_01060C_A, C2_01070W_A, C2_01740C_A, C2_01750C_A, C2_02800W_A, ERI1, C2_03560C_A, C2_03630W_A, C2_03830W_A, C2_03890W_A, C2_03950W_A, C2_04180C_A, C2_04330C_A, TIF33, C2_04380C_A, CIS303, C2_04440W_A, C2_04480W_A,
C2_04520C_A, C2_04570W_A, C2_04960C_A, C2_05270W_A, C2_05300C_A, C2_05490W_A, SNP1, ECS2, C2_05840W_A, C2_05960C_A, C2_06120C_A, C2_06200C_A, C2_06480W_A, C2_06520C_A, CIS302, C2_06570C_A, C2_06650C_A, C2_06950C_A, C2_07200W_A, C2_07290W_A, C2_07440C_A, NAM8, C2_07680W_A, C2_07920W_A, C2_08180C_A,
C2_08380C_A, C2_08850C_A, C2_09050C_A, C2_09070C_A, C2_09310C_A, C2_09630C_A, C2_09920W_A, C2_10070W_A, C2_10740C_A, ORC2, C2_10790C_A, C2_10810W_A, C3_00010C_A, C3_00230C_A, C3_00300W_A, C3_00610W_A, C3_00620C_A, C3_00660W_A, C3_00910W_A, MNE1, C3_01280W_A, C3_01510W_A, C3_01740C_A, C3_01820W_A, PSP2,
C3_02180C_A, YSY6, C3_02620C_A, C3_02670W_A, C3_02790W_A, C3_03000W_A, C3_03110W_A, C3_03190C_A, C3_03260W_A, C3_03310C_A, C3_03530W_A, PHB12, C3_03770C_A, C3_03820C_A, C3_03830W_A, C3_04370C_A, C3_04620C_A, C3_04780C_A, C3_04840C_A, C3_05060W_A, C3_05150W_A, C3_05160C_A, C3_05540C_A, C3_05860C_A, C3_05880C_A,
C3_05990C_A, C3_06050C_A, C3_06260C_A, C3_06370C_A, C3_06390W_A, C3_06420C_A, C3_06530W_A, C3_06830C_A, C3_06950W_A, C3_07350W_A, C3_07390C_A, C3_07400W_A, C3_07450C_A, C3_07550C_A, C3_07570C_A, C3_07630C_A, C3_07690C_A, C3_07700W_A, C3_07740W_A, C3_07800C_A, C3_07940W_A, C4_00210W_A, C4_00250W_A, C4_00330C_A, C4_00660W_A,
C4_00740W_A, C4_00810C_A, C4_00820W_A, C4_00860C_A, C4_00880W_A, C4_01020C_A, C4_01090C_A, C4_01280C_A, C4_01310W_A, C4_01710C_A, C4_01930C_A, C4_01990W_A, C4_02040W_A, C4_02090C_A, GPI14, C4_02170C_A, C4_02460W_A, C4_02510W_A, C4_02780W_A, C4_02850W_A, C4_02960W_A, C4_03040W_A, C4_03230C_A, C4_03460C_A, C4_03700W_A,
C4_03720C_A, C4_03740W_A, C4_04040W_A, C4_04190C_A, C4_04350W_A, C4_04390W_A, C4_04500C_A, C4_04720W_A, C4_05010W_A, C4_05080C_A, C4_05230C_A, C4_05260W_A, C4_05310W_A, C4_05850C_A, C4_06290W_A, C4_06770W_A, C4_06960W_A, C4_07010C_A, C4_07130W_A, C4_07150W_A, C4_07170C_A, C5_00050W_A, C5_00120W_A, C5_00150C_A, C5_00160W_A,
C5_00170W_A, C5_00230C_A, C5_00280C_A, C5_01020C_A, C5_01110W_A, C5_01610W_A, C5_01710C_A, C5_01730W_A, C5_01870W_A, RIB2, C5_01960C_A, C5_02320C_A, C5_02330W_A, C5_02410C_A, C5_02480W_A, C5_02590C_A, C5_02810W_A, C5_03210C_A, C5_03290C_A, C5_03470C_A, C5_03510C_A, C5_03520W_A, C5_03630C_A, C5_03640W_A, C5_03670C_A,
C5_03690W_A, C5_03770C_A, C5_03970W_A, C5_04390C_A, C5_04530W_A, C5_04540C_A, C5_04720C_A, C5_04990W_A, C5_05070W_A, C5_05250C_A, PSY4, C5_05340W_A, C5_05360C_A, C6_00090W_A, C6_00520W_A, C6_01040C_A, C6_01220C_A, C6_01340C_A, C6_01400W_A, C6_01890C_A, C6_01980C_A, C6_02140W_A, C6_02210W_A, C6_02230W_A, C6_02330W_A,
C6_02350C_A, C6_02410W_A, C6_02690C_A, C6_02900C_A, C6_02980C_A, C6_03070C_A, C6_03110C_A, C6_03210C_A, C6_03440W_A, C6_03550C_A, C6_03600C_A, C6_03730C_A, C6_03910C_A, C6_04180W_A, C6_04560W_A, C7_00190W_A, C7_00210C_A, C7_00250C_A, C7_00300W_A, C7_00310C_A, C7_00380W_A, C7_00430W_A, C7_00490C_A, C7_00500W_A, C7_00790W_A,
C7_00880C_A, C7_01030C_A, C7_01100C_A, C7_01270C_A, C7_01430C_A, C7_01500W_A, C7_01510W_A, C7_01570C_A, C7_01660C_A, C7_01740C_A, MCP1, C7_01880C_A, C7_01950W_A, C7_02160W_A, C7_02260W_A, C7_02340C_A, C7_02460C_A, C7_02920W_A, C7_03050W_A, C7_03150W_A, C7_03310W_A, C7_03590C_A, C7_03640C_A, C7_03660C_A, C7_03850W_A,
C7_03880C_A, C7_03990C_A, C7_04140C_A, C7_04150W_A, CAG1, CAM1, CAM1-1, CAT2, CCC2, CCT2, CCT7, CCT8, CDC11, CDC13, CDC21, CDC43, CDC7, CDG1, CEF1, CEM1, CFL2, CFL4, CFL5, CHO2, CHS3,
CHS6, CKS1, CMD1, CNS1, COG4, COI1, COQ5, CPH2, CRH11, CRZ1, CR_00160C_A, CR_00230W_A, CR_00340C_A, CR_01100C_A, CR_01320C_A, CR_01380W_A, CR_01490C_A, CR_01560W_A, CR_01570W_A, CR_01780W_A, CR_01950W_A, CR_02430C_A, CR_02770C_A, CR_02880W_A, MRP21,
CR_03200C_A, VHT1, CR_03360W_A, CR_03400W_A, CR_03410W_A, CR_03460W_A, CR_03510W_A, CR_03660C_A, CR_03740C_A, CR_04110W_A, CR_04160C_A, CR_04230W_A, CR_04240C_A, CR_04270C_A, CR_04310C_A, CR_04680C_A, CR_04750W_A, CR_04820W_A, CR_04860C_A, CR_04870C_A, SAP155, CR_05140W_A, CR_05160C_A, CR_05550C_A, CR_05700C_A,
CR_05800C_A, CR_06230W_A, CR_06330C_A, CR_06500C_A, CR_06520C_A, ICE2, CR_06840W_A, CR_07310W_A, CR_07320C_A, SMB1, CR_07680C_A, CR_07690W_A, DBP6, CR_07870W_A, CR_07940W_A, CR_08080W_A, CR_08610W_A, CR_08640C_A, SLP3, CR_09110C_A, CR_09530C_A, CR_09660W_A, CR_09670C_A, CR_09740W_A, CR_09800C_A,
CR_09840C_A, GNP2, CR_10260W_A, CR_10310W_A, CR_10380C_A, CR_10410C_A, CR_10470C_A, CR_10500C_A, CR_10600C_A, CR_10610C_A, BPL1, CR_10630W_A, CR_10640W_A, SMD1, CR_10830C_A, CSA1, CSE4, CSO99, CST20, CTA26, CTA4, CTA6, CTA8, CTF1, CTN1,
CTR1, CTR2, CUP9, CYK3, DAD3, DAG7, DAL1, DAM1, DBF4, DBP2, DBP7, DFI1, DFR1, DIP5, DOT6, DRG1, DRS1, DUO1, DUS4, ECM1, EFB1, EHT1, ERB1, ERG2, ERG28,
ERG5, ERG6, EST3, FAS2, FCR1, FDH1, FET31, FET34, FET99, FGR17, FGR18, FGR32, FLC3, FLU1, FRE10, FRE30, FRE7, FRP3, FTR1, FUM11, FUS1, GAL10, GAL4, GAT1, GCD2,
GCD6, GCN2, GCN20, GCN3, GCV1, GDH2, GDH3, GLN4, GLY1, GPI2, GPR1, GPX1, GRF10, GUA1, GUS1, GVP36, GWT1, HAL22, HAP43, HAS1, HCH1, HET1, HFL1, HGH1, HGT10,
HGT12, HGT16, HGT20, HIS1, HIS3, HIS7, HMG1, HOM2, HSP60, HST7, HTS1, HUT1, HWP2, HYS2, IAH1, IDH2, IDI1, IDP1, IDP2, IFD3, IFM1, ILS1, ILV3, IMH3, IML1,
IMP1, IMP2, IMP4, INO1, IPT1, ISW2, JEN1, JIP5, KCS1, KSR1, KTI11, KTI12, LAT1, LCB2, LEU1, LIP7, LSC2, LSM6, LTV1, LYS4, LYS9, MAC1, MAE1, MAK21, MCD4,
MDH1-1, MDJ2, MDL2, MEF2, MEP1, MEP2, MET16, MET2, MET8, MIF2, MIS11, MIS12, MLH3, MLP1, MNN15, MNN2, MNN24, MNT3, MPP10, MRP17, MRP2, MRPL10, MRPL3, MRPS9, MRV1,
MRV6, MSH6, MSN5, MSO1, MSS116, MTG2, MTR2, MVD, NAG3, NAM7, NAR1, NBN1, NGT1, NIT2, NMD5, NOG1, NOG2, NOP13, NOP4, NSA1, NUO2, NUP, OAC1, OGG1, OPI3,
OPT1, OSM2, PAN6, PDB1, PDC2, PDE2, PDR17, PEX1, PEX13, PEX19, PGA16, PGA30, PGA45, PGA53, PHO113, PHO84, PHO87, PIF1, PIN3, PLB1, PLB4.5, PMA1, PMI1, PMM1, POL2,
POL93, POP2, POP3, POX18, PPR1, PRE1, PRO2, PRO3, PRS, PTC8, PTP1, PUT1, PWP1, PWP2, RAD10, RAD50, RAP1, RBE1, RBT1, RCA1, REI1, RER2, REV3, REX3, RFC1,
RFC4, RFC5, RHD2, RIB5, RIM1, RIM2, RIX7, RLP24, RMS1, RNY11, ROA1, RPA135, RPC11, RPC19, RPC40, RPC53, RPF1, RPL10A, RPL12, RPL23A, RPL25, RPL27A, RPL37B, RPL40B, RPL43A,
RPL5, RPL7, RPO26, RPS17B, RPS30, RPS4A, RPS7A, RPS8A, RRP42, RRP6, RRP8, RRS1, RSM22, RTT109, SAC7, SAM4, SAM50, SAS10, SDH1, SEC2, SEC61, SEC62, SEN15, SEN2, SER1,
SER2, SER33, SET2, SET6, SFH5, SFL2, SHM2, SKI3, SKI8, SKO1, SMM1, SNF2, SNO1, SNP3, SNQ2, SNZ1, SOD4, SOF1, SOL3, SPC19, SPC2, SPC3, SPO22, SPR28, SRP54,
SRR1, SSA2, SSP96, SSZ1, STD1, STP4, SUA71, SUL2, SUP35, SUT1, SWI6, TAZ1, TCC1, TES1, THS1, TIF11, TIM12, TIM50, TIM54, TLO16, TOA2, TOM70, TPO4, TRM1, TRM12,
TRP1, TSR1, TUB2, TUF1, UBI3, UBP13, UFE1, URA3, URA5, URA7, UTP18, UTP20, UTP5, UTP9, VPS34, VPS52, VTC3, XKS1, YBN5, YCF1, YCG1, YHB5, YHM1, YML6, YNK1,
YRB1, YVH1, ZCF8, ZUO1, CR_01860W_A, C1_13150W_A

Microarray analysis - WT vs TF Deletion (indirect evidence; PMID 28776040). Strain DAY185. Condition: Grown overnight in SD medium with minimal supplements. The cultures were grown until the mid-log phase (OD600 of ~0.5 to 1). Genes negatively regulated (993):
AAT21, AAT22, ABC1, ABG1, ACB1, ACE2, ACT1, ADAEC, ADH1, ADP1, AGE3, AHP1, AHP2, AKR1, ALA1, ALG1, ALG2, ALG6, ALK8, ALS2, ALS5, AMN1, APE2, APE3, APG7,
APR1, AQY1, ARA1, ARC15, ARC18, ARC40, ARD, ARF3, ARG1, ARG4, ARG8, ARO1, ARO10, ARO3, ARO8, ARP2, ARP9, ARR3, ASH1, ASK1, ASR1, ASR2, ASR3, ATC1, ATG1,
ATO5, ATP14, ATP4, ATP8, AUT7, AVT1, AVT4, AYR2, BAT21, BCR1, BEM1, BEM2, BIO2, BIO32, BLM3, BLP1, BMT3, BMT4, BMT6, BTA1, BUB1, BUD20, BUD23, BUD6, C1_00310W_A,
C1_00580W_A, C1_00700W_A, C1_00860W_A, C1_00920W_A, C1_00970W_A, C1_01210W_A, C1_01300W_A, C1_01340C_A, C1_01540W_A, C1_01710W_A, C1_01930W_A, C1_02000W_A, C1_02060W_A, C1_02320C_A, C1_02330C_A, C1_02500W_A, PMP5, C1_02720W_A, C1_02730W_A, C1_02780W_A, ATG17, C1_02970W_A, C1_03120W_A, C1_03270W_A, SIP3,
C1_03510C_A, C1_03580W_A, C1_03620C_A, C1_03660W_A, C1_03750W_A, C1_03870C_A, C1_03910C_A, C1_03940W_A, C1_03960C_A, C1_03990W_A, C1_04220C_A, RPN13, C1_04270C_A, C1_04340C_A, C1_04430C_A, C1_04700C_A, C1_04960C_A, C1_05520W_A, C1_05540C_A, C1_05980W_A, C1_05990C_A, C1_06380C_A, C1_06390W_A, C1_06660W_A, C1_07220W_A,
C1_07390W_A, OSH2, C1_08340C_A, C1_08530W_A, YPK1, C1_08760W_A, C1_09020W_A, C1_09070W_A, C1_09310C_A, C1_09470C_A, C1_09610W_A, C1_09740C_A, C1_09790C_A, CUB1, C1_10190W_A, C1_10240C_A, C1_10280C_A, GPC1, C1_10500W_A, C1_10540C_A, C1_10580C_A, C1_10630C_A, C1_10820C_A, C1_11050W_A, C1_11080W_A,
C1_11090C_A, C1_11100W_A, C1_11120C_A, C1_11150W_A, C1_11200W_A, C1_11260C_A, C1_11430W_A, C1_11510C_A, C1_11530C_A, C1_11580W_A, C1_11600W_A, C1_11670W_A, C1_11730W_A, C1_11760C_A, C1_11850W_A, C1_11960C_A, C1_12140W_A, C1_12240C_A, C1_12370W_A, C1_12570C_A, C1_12580W_A, MMS2, C1_12740W_A, C1_12820C_A, C1_12840W_A,
C1_12920C_A, C1_13190W_A, C1_13250W_A, C1_13260W_A, C1_13430C_A, C1_13650C_A, SMF13, ZMS1, C1_14030W_A, C1_14060W_A, C1_14170W_A, RSC8, C1_14250C_A, C2_00400C_A, C2_00700W_A, C2_00740C_A, C2_00760C_A, C2_00770W_A, C2_00870W_A, C2_00940W_A, C2_01040W_A, C2_01190C_A, C2_01220W_A, C2_01230W_A, C2_01240C_A,
C2_01250W_A, C2_01310W_A, C2_01340W_A, NRI1, C2_01450C_A, C2_01540W_A, C2_01630W_A, C2_01680C_A, C2_01690W_A, C2_01900C_A, C2_01930C_A, C2_02020W_A, C2_02130C_A, ZRT3, C2_02410W_A, C2_02490C_A, BNA32, C2_02710C_A, C2_02920W_A, C2_02930C_A, C2_03170W_A, C2_03210W_A, C2_03490C_A, C2_03500W_A, C2_03760C_A,
C2_03910C_A, C2_04130W_A, C2_04730W_A, C2_04740C_A, C2_05060C_A, C2_05170W_A, C2_05570C_A, C2_05580W_A, C2_05640W_A, OSH4, C2_05820W_A, C2_06140C_A, C2_06320W_A, C2_06430C_A, C2_06490W_A, C2_06610C_A, C2_06760C_A, C2_06780C_A, C2_06890C_A, C2_07010W_A, C2_07020C_A, HSH49, ZTA1, C2_07080C_A, C2_07220W_A,
C2_07360W_A, C2_07580W_A, C2_07610C_A, C2_07620W_A, C2_07630C_A, C2_07690W_A, C2_07720C_A, C2_07770C_A, C2_07790C_A, C2_07840W_A, C2_07860W_A, C2_08100W_A, C2_08160C_A, C2_08400C_A, C2_08460C_A, C2_08540C_A, FPK1, C2_08910C_A, C2_08920W_A, RPN12, C2_08950W_A, C2_09100C_A, C2_09650W_A, C2_09710C_A, C2_09810C_A,
C2_09820W_A, C2_09830C_A, C2_09860C_A, C2_09880C_A, C2_09930W_A, C2_09980W_A, C2_10050W_A, C2_10200W_A, C2_10600W_A, C2_10650W_A, C2_10670W_A, C2_10700C_A, C2_10830W_A, C3_00310C_A, C3_00360W_A, EIS1, C3_00940W_A, C3_01060W_A, C3_01220W_A, C3_01230C_A, C3_01540W_A, C3_01570W_A, C3_01640C_A, C3_01790C_A, PAL1,
C3_01900C_A, C3_01940C_A, C3_01950C_A, C3_01970C_A, C3_02120W_A, C3_02140C_A, C3_02290W_A, C3_02340W_A, C3_02360C_A, PET111, C3_02580C_A, C3_02630C_A, C3_02710W_A, C3_02770C_A, C3_03230C_A, DNF1, C3_03380W_A, C3_03410C_A, C3_03680W_A, C3_04190W_A, C3_04330C_A, C3_04590W_A, C3_04790W_A, C3_04800C_A, C3_04920C_A,
C3_05080W_A, C3_05090C_A, C3_05290C_A, C3_05300C_A, C3_05320W_A, C3_05400C_A, C3_05430W_A, C3_05450C_A, C3_05510W_A, C3_06290W_A, C3_06490W_A, C3_06550C_A, C3_06600C_A, C3_06610W_A, C3_06700C_A, C3_06750W_A, C3_06860C_A, C3_06920W_A, C3_06970W_A, C3_07330W_A, C3_07380W_A, C3_07430W_A, C3_07540C_A, C4_00060W_A, C4_00080C_A,
C4_00170W_A, C4_00500W_A, C4_00950C_A, C4_01120C_A, C4_01140C_A, C4_01230C_A, C4_01340W_A, C4_01510W_A, TAP42, C4_01760W_A, C4_02150C_A, C4_02200C_A, C4_02330C_A, C4_02340W_A, PRE7, C4_02520C_A, C4_02620C_A, C4_02660W_A, C4_02690W_A, C4_02700W_A, C4_02720C_A, C4_02740W_A, C4_02860W_A, C4_02920W_A, C4_02930W_A,
C4_02950C_A, MGM1, C4_03080W_A, C4_03090W_A, C4_03130W_A, C4_03300C_A, C4_03310C_A, C4_03560W_A, C4_03680C_A, C4_03710C_A, C4_03920W_A, C4_03960W_A, C4_04140W_A, C4_04270W_A, C4_04330C_A, C4_04400C_A, C4_04440W_A, C4_04560C_A, C4_04600C_A, C4_04670C_A, C4_04860W_A, C4_05160C_A, C4_05440C_A, C4_05590W_A, C4_05640C_A,
C4_05730W_A, C4_05740C_A, C4_05810W_A, C4_05820W_A, C4_06420W_A, CCJ1, C4_06620C_A, C4_06650W_A, C4_06660W_A, C4_06690C_A, RVB1, C4_06860C_A, SEM1, C4_06910W_A, C5_00100C_A, C5_00580W_A, C5_00750C_A, C5_00780C_A, C5_01000C_A, C5_01050C_A, C5_01090C_A, C5_01260W_A, C5_01350W_A, C5_01420W_A, C5_01440C_A,
C5_02110W_A, C5_02190C_A, C5_02210W_A, PRE4, C5_02280C_A, C5_02520W_A, C5_02830W_A, C5_03170C_A, C5_03460C_A, C5_03490C_A, C5_03530C_A, C5_03710C_A, C5_03740W_A, C5_03870C_A, C5_03880C_A, C5_03950W_A, C5_03980W_A, C5_04180W_A, C5_04260W_A, C5_04320C_A, C5_04470C_A, C5_04480C_A, C5_04690C_A, C5_04870W_A, C5_04940W_A,
C5_05010W_A, C5_05130C_A, C6_00210W_A, C6_00360C_A, C6_00800C_A, C6_00810C_A, GPX31, C6_00890W_A, C6_00920W_A, C6_01080C_A, C6_01200W_A, C6_01210W_A, C6_01300W_A, C6_01370W_A, C6_01420C_A, C6_01450C_A, C6_01620W_A, C6_02030C_A, C6_02110W_A, C6_02160W_A, C6_02200C_A, C6_02420W_A, C6_02450W_A, C6_02480W_A, C6_02530C_A,
C6_02560W_A, C6_02720C_A, C6_02930W_A, C6_03320W_A, C6_03540W_A, C6_03780C_A, C6_03820C_A, C6_03960W_A, C6_04190C_A, C6_04300W_A, C6_04410C_A, C6_04470C_A, C6_04510C_A, C7_00260C_A, C7_00420C_A, C7_00600C_A, C7_00910C_A, C7_01320W_A, C7_01480W_A, C7_01940C_A, C7_02000C_A, C7_02080W_A, C7_02370W_A, C7_02450W_A, C7_02610C_A,
C7_03350C_A, C7_03370C_A, C7_03470W_A, C7_03650W_A, C7_03780C_A, C7_03830C_A, C7_03840W_A, C7_03860W_A, C7_04280C_A, CAF16, CAP1, CAS4, CAT8, CBP1, CCP1, CCR4, CDC20, CDC3, CDC34, CDC48, CDC5, CDC50, CDC53, CDC55, CDR4,
CEK1, CHA1, CHC1, CHK1, CHS4, CHS7, CHS8, CIP1, CIRT4B, CLB2, CLC1, CMK1, CMK2, COF1, COQ4, COX13, COX15, COX17, COX7, COX8, COX9, CPR3, CPY1, CRN1, CR_00010C_A,
CR_00040C_A, CR_00090C_A, CR_00110W_A, CR_00220W_A, CR_00270C_A, CR_00280C_A, CR_00910W_A, CAB3, CR_01080W_A, TAF10, CR_01130W_A, CR_01170W_A, CR_01180W_A, CR_01280C_A, CR_01300W_A, CR_01770C_A, CR_02260C_A, CR_02380C_A, CR_02390W_A, CR_02410W_A, CR_02550C_A, CR_02610C_A, CR_02630C_A, CR_02670C_A, CR_02780W_A,
CR_02800C_A, ATG13, CR_02970C_A, CR_03000C_A, CR_03230W_A, CR_03470W_A, CR_03860C_A, CR_04400W_A, CR_04500C_A, CR_04650W_A, CR_04730W_A, CR_05200C_A, CR_05210W_A, CR_05440W_A, CR_05460W_A, CR_05640C_A, CR_05750W_A, CR_05860W_A, VPS75, CR_05900W_A, CR_05980W_A, CR_06170W_A, CR_06550C_A, YBH3, CR_06570C_A,
CR_06620W_A, CR_06820W_A, CR_06870C_A, CR_06920W_A, CR_07160C_A, CR_07480W_A, CR_07740W_A, CR_07850W_A, CR_08300C_A, CR_08310C_A, CR_08420W_A, CR_08670C_A, CR_09010C_A, CR_09070C_A, CR_09100C_A, CR_09140C_A, CR_09150W_A, CR_09460C_A, CR_09510C_A, CR_09570W_A, CR_09580C_A, CR_09620C_A, CR_09700W_A, CR_10040W_A, CR_10230W_A,
CSH1, CSP37, CTA9, CTM1, CUE5, CUP2, CUP5, CWH41, CWH8, CYM1, CYS3, DAK2, DAP1, DBF2, DCP2, DDI1, DFG5, DOA1, DOT5, DSE1, DUN1, EAF3, EAF6, EAP1, EBP7,
ECM29, ECM4, EGD1, EMP24, ENO1, ERG11, ERG3, ERG9, ERV1, FAA21, FAB1, FAD3, FBA1, FBP1, FCA1, FCY2, FEN1, FGR29, FGR3, FGR43, FIG1, FLC2, FZO1, GAP6, GCY1,
GDB1, GIR2, GLK1, GLK4, GLX3, GND1, GNP1, GPH1, GPM1, GPM2, GPX3, GRE2, GRE3, GRP2, GRR1, GSG1, GST2, GTT12, GUT2, GYP1, GYP7, GYP8, HAK1, HEM13, HEM15,
HGT18, HGT5, HGT6, HHF1, HHT21, HNT1, HOS1, HRT1, HSE1, HSM3, HSP12, HSP21, HSP70, HST3, HTA1, HTA2, HTA3, IFF5, IFG3, IFR2, IFU5, IHD2, ILV1, ILV2, IML2,
INT1, IPK1, ISA1, KIP2, KTR4, LAP3, LAP41, LEU4, LEU42, LIP1, LPG20, LSP1, LYS1, LYS5, MAF1, MAL31, MAM33, MBF1, MCR1, MDH1-3, MDR1, MET15, MET4, MIG1, MIH1,
MLS1, MNN12, MNN14, MNN21, MNN22, MNN26, MOH1, MPT5, MRF1, MRP8, MSB1, MSB2, MSM1, MSN4, MSS4, MST1, MTR10, MUM2, MUP1, NAD4L, NDH51, NEP1, NHP6A, NIF3, NIT3,
NMA111, NPR2, NTH1, NUO1, OFR1, OPI1, OPT7, OPY2, OSM1, OYE22, OYE23, PAN3, PCL1, PCL5, PCL7, PDC11, PEA2, PEP7, PEX11, PEX5, PFK2, PFY1, PGA14, PGA26, PGA62,
PGI1, PGM2, PHB2, PHO114, PHO15, PIL1, PKH2, PKH3, PLB5, PNP1, POL30, PPH21, PR26, PRB1, PRC3, PRE10, PRE2, PRE3, PRE6, PRE8, PRE9, PRR2, PRX1, PSA2, PSF1,
PSP1, PST1, PSY2, PTC2, PTC4, PTP3, PUP1, PUP2, PUP3, PXP2, QDR1, QDR3, RAD16, RAD3, RAD57, RAD7, RAM2, RBP1, RBR1, RBT4, RBT5, RDI1, RFA2, RHO1, RHR2,
RIB3, RIB4, RIM15, RIM9, RME1, RNR21, RNR22, ROB1, ROD1, ROT1, RPD31, RPL29, RPL35, RPL42, RPL82, RPN1, RPN10, RPN6, RPS22A, RPS27A, RPS6A, RPT2, RPT4, RPT6, RTA2,
RVS167, SAH1, SAL6, SAM2, SAP10, SAR1, SBP1, SCL1, SCP1, SCS7, SCT1, SCW11, SDS22, SEC18, SEC23, SEC4, SEC9, SEF2, SFT2, SGE1, SGT1, SHA3, SHE9, SIK1, SIM1,
SIN3, SIS1, SLD1, KER1, SLY41, SMI1, SMT3, SNF1, SNF4, SNG3, SNX4, SOD1, SOH1, SOU1, SPC98, SPO75, SPS20, SPT10, SPT3, SRO77, SSK1, SSN3, SSN8, SSR1, SSU81,
SSY5, STE23, STE24, STE50, SUR2, SUR7, SYN8, TDH3, TEA1, TEF4, TES15, TFS1, TGL99, THR4, TIM9, TIP20, TKL1, TLO34, TOP2, TPD3, TPM2, TPO3, TPS1, TPS3, TRP99,
TRX1, TRY3, TSA1, TSA1B, TSC2, TTR1, UBC4, UBC8, UBI4, UGA1, UGA2, UGP1, UPC2, VAC7, VMA7, VPS13, VPS16, VPS20, VPS21, VPS23, VPS36, VPS4, VPS70, VRP1, WH11,
WOR2, XOG1, XYL2, YCP4, YCS4, YHB1, YIM1, YKE2, YVC1, YWP1, ZCF14, ZCF16, ZCF27, ZCF39, ZCF5, ZNC1, ZRT2, C1_13530W_A

RNA-seq analysis - WT vs TF Deletion (indirect evidence; PMID 36966423). Strain SN152. Condition: Copper: Overnight culture in 5 mL YPD at 30°C; inoculated into 100 mL YPD at OD600 of 0.2; grown at 30°C with orbital shaking to OD600 ~1 (~4 h); 12 mM CuSO4 added to one half of the culture, grown for another 30min at 30ºC. Genes positively regulated (685):
AAF1, AAT1, ABP1, ACC1, ACH1, ACO1, ACO2, ACS2, ACT1, ADE1, ADE12, ADE13, ADE17, ADE2, ADE4, ADE5,7, ADE6, ADE8, ADH2, ADH3, ADH5, VIP1, AGC1, AGE3, AGP3,
AHA1, AHP2, AHR1, AIP2, ALD5, ALD6, ALS1, ALT1, ANT1, AOX2, APG7, APL2, ARC1, ARG1, ARG2, ARG3, ARG5,6, ARG8, ARO8, ASN1, ASR1, ATG1, AYR1, BAS1, BAT22,
BBC1, BCY1, BLM3, BPH1, BTS1, BUL1, BZZ1, C1_01190C_A, C1_01210W_A, C1_01250W_A, C1_01360C_A, C1_01490W_A, C1_01610C_A, C1_01860W_A, C1_01930W_A, C1_02040C_A, C1_02270C_A, C1_02760W_A, C1_02970W_A, C1_03140W_A, C1_03330C_A, C1_03510C_A, C1_03870C_A, C1_04600C_A, C1_04620W_A,
C1_04640W_A, C1_04970W_A, C1_05250W_A, C1_05920W_A, C1_05970W_A, C1_06720C_A, C1_07590C_A, C1_07840W_A, C1_08350C_A, C1_08490W_A, YPK1, C1_08730W_A, C1_08770W_A, C1_09020W_A, C1_09650W_A, C1_09980C_A, C1_10060C_A, C1_10140C_A, C1_10280C_A, C1_10730W_A, C1_10840C_A, C1_11100W_A, C1_11120C_A, C1_11610C_A, C1_11860W_A,
C1_11890W_A, C1_11940C_A, C1_12140W_A, C1_12240C_A, C1_12250C_A, C1_12710C_A, C1_13060C_A, C1_13190W_A, C1_13270W_A, C1_13430C_A, C1_14030W_A, APL1, C1_14090W_A, C1_14170W_A, C1_14320C_A, C2_00350W_A, C2_00390C_A, C2_00700W_A, C2_01230W_A, C2_01530C_A, C2_01750C_A, C2_02020W_A, C2_02040W_A, C2_02330W_A, SDH8,
BNA32, ECS3, BNA31, C2_03290W_A, C2_03420C_A, C2_03560C_A, C2_04180C_A, RIM111, C2_05560W_A, OSH4, C2_06030W_A, C2_06230W_A, C2_06490W_A, C2_06890C_A, C2_07190C_A, C2_07220W_A, C2_08330W_A, C2_08700C_A, C2_08850C_A, RPN12, C2_09070C_A, C2_09930W_A, C2_09980W_A, C2_10050W_A, C2_10300C_A,
C2_10670W_A, C3_00520W_A, C3_00640W_A, C3_00730W_A, C3_00830C_A, C3_01130C_A, C3_01420C_A, C3_01900C_A, C3_02090C_A, C3_02290W_A, C3_02360C_A, C3_02620C_A, C3_02900W_A, C3_03370C_A, C3_03570C_A, C3_04800C_A, C3_04970C_A, C3_05150W_A, C3_05360C_A, C3_05450C_A, C3_06110C_A, C3_06400C_A, C3_06730W_A, C3_06860C_A, C4_00260W_A,
C4_00500W_A, YPP1, C4_01340W_A, C4_01510W_A, ATG11, C4_02340W_A, MGM1, C4_03530W_A, C4_03700W_A, C4_03720C_A, C4_03730C_A, C4_04020C_A, C4_04160W_A, C4_04720W_A, C4_05820W_A, C4_05850C_A, NUM11, C5_00170W_A, C5_00510W_A, UBC13, C5_00750C_A, C5_00820W_A, PPR4, C5_01960C_A, DOP1,
SRG1, C5_02500C_A, C5_02510C_A, C5_02660C_A, C5_02820C_A, C5_02920W_A, C5_03810C_A, C5_04180W_A, C5_04320C_A, C5_04720C_A, C5_04920C_A, C6_00230W_A, C6_00430C_A, C6_00760W_A, C6_00770C_A, C6_00890W_A, C6_00900C_A, AIP5, C6_00920W_A, C6_02030C_A, CMI1, C6_02140W_A, C6_02280W_A, C6_02410W_A, C6_02620C_A,
C6_03040C_A, C6_03260W_A, C6_03300C_A, C6_03310W_A, C6_03780C_A, C6_03960W_A, C7_00350C_A, C7_00430W_A, C7_00880C_A, C7_01040C_A, C7_01380W_A, C7_01570C_A, COE2, C7_01960W_A, C7_02000C_A, C7_02260W_A, C7_03030W_A, C7_03160W_A, C7_03280C_A, C7_03310W_A, C7_03380W_A, C7_03640C_A, C7_03780C_A, C7_04000W_A, SSQ1,
C7_04240C_A, C7_04310C_A, CAN1, CAN2, CAS5, CAT1, CAT2, CCP1, CCS1, CCT3, CCT5, CCT6, CCT8, CDC23, CDC37, CDC48, CDL1, CEF3, CHK1, CHO2, CHS2, CLN3, COI1, COQ5, COX13,
COX15, CPA1, CPA2, CPR3, CPR6, CRD2, CRG1, CRH11, CRM1, CR_00090C_A, CR_00110W_A, CR_00130C_A, CR_00290W_A, CR_00310C_A, CR_00470W_A, CR_00490W_A, CR_01100C_A, CR_01170W_A, CR_01320C_A, CR_01370C_A, GPI15, CR_01440C_A, CR_01790C_A, CR_02270C_A, CR_02300C_A,
CR_02390W_A, CR_02510W_A, ATG13, MRP21, DOM34, CR_03110W_A, CR_03120W_A, CR_03250C_A, CR_03330W_A, CR_03400W_A, CR_03470W_A, CR_03520C_A, CR_03530W_A, CR_03620C_A, CR_04120C_A, CR_04140W_A, CR_04500C_A, CR_04600W_A, CR_04760C_A, CR_04850C_A, CR_04860C_A, CR_04870C_A, CR_04880W_A, CIS305, SAP155,
CR_05200C_A, MDM36, CR_05860W_A, CR_05980W_A, CR_06090W_A, CR_06100C_A, YBH3, CR_06620W_A, CR_07020W_A, CR_07080W_A, CR_07190W_A, CR_07320C_A, CR_07700W_A, CR_08000C_A, CR_08050C_A, CR_08270W_A, CR_08310C_A, CR_08420W_A, CR_08430W_A, CR_08450C_A, CR_08550W_A, CR_08900C_A, CR_08920W_A, CR_09010C_A, CR_09040W_A,
CR_09100C_A, CR_09240C_A, CR_09310W_A, CR_09330C_A, CR_09530C_A, CR_09560C_A, CR_09570W_A, CR_09580C_A, CR_09670C_A, CR_09750C_A, GNP2, CR_10140W_A, CR_10610C_A, CSR1, CTM1, CTN1, CWH8, CYB2, CYM1, CYP1, DAD3, DAO1, DCK1, DED81, DLD2,
DOA1, DPS1-1, DUR7, DYN1, EBP7, ECE1, ECM17, ECM29, ECM38, EFT2, FAA2-3, FAA4, FAB1, FAS2, FCR3, FDH1, FET31, FGR6-4, FMO1, FOX2, FOX3, FRE7, FRS1, FUS1, GAC2,
GAL1, GAL10, GAL7, GAP2, GCA1, GCA2, GCV1, GCV2, GDB1, GDH3, GDI1, GEF2, GFA1, GLC3, GLG2, GLN1, GLT1, GLX3, GPH1, GPR1, GPX2, GRF10, GRP2, GSY1, GUS1,
HAL21, HCH1, HEM13, HEM2, HGT1, HGT12, HGT20, HIS1, HIS4, HIS5, HIS7, HNM4, HNT1, HOM2, HOM3, HOS1, HPD1, HRQ2, HRR25, HSE1, HSM3, HSP104, HSP60, HSP70, HSP78,
HSP90, HST7, IDP1, IDP2, IFE2, IFU5, ILV5, IPK1, IRO1, KGD1, KGD2, KIC1, LAP41, LEU2, LEU4, LEU42, LPG20, LPI9, LSP1, LYS22, LYS4, LYS9, MAM33, MCA1, MDH1,
MDJ1, MEC3, MED17, MEP2, MES1, MET10, MET15, MET2, MET28, MET3, MET6, MGE1, MIA40, MIM1, MIS11, MKC1, MLS1, MMD1, MNN21, C5_01700W_A, MPT5, MRPL37, MRPL6, MSF1, MSI3,
MSM1, MSN5, MSS51, MXR1, NDH51, NEP1, NIP100, NIT3, NOT4, NPR1, NSP1, NUP, OPT2, OPT3, OSM2, PAN1, PBR1, PCD1, PDR17, PDX3, PEP7, PEX1, PEX14, PEX19, PEX5,
PEX6, PEX7, PFY1, PGA13, PGA45, PGA53, PGA6, PGI1, PGM2, PHO114, PHO4, PHO87, PHO91, PHR1, PIM1, PIN4, PLB3, PMM1, POL2, POT1, PRD1, PRE1, PRO1, PRO2, PRP13,
PRS, PRX1, PTC5, PUP2, PXA1, PXP2, QCR2, RAD16, RAD3, RAD50, RAD7, RBK1, RBR2, RDI1, REP1, RFC1, RFX2, RIB5, RIM11, RIM20, RLI1, RPM2, RPN1, RPN2, RPN7,
RPR1, RPS27A, RPT1, RPT6, RTF1, RVS167, SAC6, SAH1, SBA1, SBP1, SCL1, SCO1, SDH2, SEC18, SEN1, SEO1, SER1, SER2, SER33, SFH5, SFL2, SGT2, SHM2, SHP1, SIR2,
SIS1, SKO1, SMT3, SNO1, SNR52, SNZ1, SOD2, SOD3, SPO72, SPS20, SRP54, SSA2, SSC1, SSN6, SSR1, SSY5, STB3, STI1, STR2, STT4, SUL2, SUT1, TAL1, TEF1, TEL1,
TFP1, TFS1, TIM13, TIM23, TNA1, TOM1, TOR1, TPI1, TRA1, TSC11, TUB1, TUB2, UAP1, UBA1, UBC4, UBC8, UBR1, UGA1, UGA2, UGA3, UGP1, UGT51C1, UME6, URA1, URA3,
URA4, URA6, VMA13, VMA2, VPS1, VPS13, VPS2, VPS21, VPS27, VRP1, VTC3, WOR3, WOR4, XKS1, YCP4, YDJ1, YHB5, YHM1, YIM1, ZCF13, ZCF21, ZCF31, ZCF38, ZCF5, ZNC1,
tA(UGC)1, tF(GAA)2, tK(UUU)2, tL(AAG)1, tL(UAA)1, tP(UGG)5, tR(CCG)1, tS(AGA)4, tW(CCA)2, tY(GUA)1

RNA-seq analysis - WT vs TF Deletion (indirect evidence; PMID 36966423). Strain SN152. Condition: YPD: Overnight culture in 5 mL YPD at 30°C; inoculated into 100 mL YPD at OD600 of 0.2; grown at 30°C with orbital shaking to OD600 ~1 (~4 h); Half of the culture used as control, grown for another 30min at 30ºC. Genes negatively regulated (600):
AAF1, ABG1, ADAEC, ADR1, AGP2, AKR1, ALG11, ALG8, ALR1, ALS2, ALS4, ALS9, ANP1, AOX1, APE3, APN2, AQY1, ARR3, ASE1, ASH1, ASR2, AVT1, AXL2, BCK1, BEM2,
BGL22, BIG1, BMT1, BMT4, BMT5, BMT6, BMT7, BRE1, BRG1, C1_00310W_A, TSC13, C1_01130W_A, C1_01150C_A, C1_01300W_A, C1_02210W_A, C1_02370C_A, C1_02410C_A, C1_02730W_A, TCB3, C1_03150C_A, C1_03260W_A, C1_03620C_A, C1_03630W_A, C1_04470C_A, C1_05380C_A,
C1_05750C_A, C1_05950C_A, C1_06400C_A, C1_06480C_A, C1_06490C_A, C1_06670W_A, C1_06980C_A, C1_07010W_A, C1_07090C_A, C1_07220W_A, C1_07360W_A, C1_07390W_A, C1_07450W_A, C1_07530W_A, C1_07660W_A, C1_07940W_A, C1_07950C_A, C1_07960W_A, C1_07980C_A, C1_07990C_A, C1_08630W_A, C1_08830C_A, C1_08960W_A, C1_08970W_A, MNN47,
C1_09430W_A, C1_09570W_A, C1_09780C_A, C1_09950C_A, C1_10130W_A, C1_10250C_A, C1_10360C_A, TCB1, C1_10710C_A, C1_10950C_A, C1_10960W_A, C1_11140W_A, C1_11180C_A, C1_11270W_A, C1_11620W_A, C1_11780W_A, C1_12280C_A, C1_12570C_A, C1_12580W_A, C1_12800W_A, C1_12830C_A, C1_12940C_A, C1_12990W_A, C1_13000W_A, C1_13130C_A,

Systematic name: C5_05080W_A
Product: Grf10p
